Curated chemical-gene interactions, Comparative Toxicogenomics Database
Organism: Homo sapiens

The compound results in decreased activity of protein:
- CA1, CA2 (PMID 28445001)
- PDE5A (PMID 15769121)

Interactions in context:
- [the compound co-treated with petunidin-3-glucoside] results in increased expression of AQP3 mRNA (PMID 33294640)
- the compound inhibits the reaction [TNF protein results in increased expression of SELE protein] (PMID 30611791)

Effects on cell and tissue processes:
- the compound inhibits the reaction [TNF protein results in increased positive regulation of heterotypic cell-cell adhesion], in THP-1 Cells, Human Umbilical Vein Endothelial Cells (PMID 30611791)

Compound: malvidin-3-glucoside (MeSH C458419)
